A human gene variant entry

## Variations
- mutations; OmimVar: 607800

## Networks
- Cornified envelope formation (nt06545)

## Diseases
- Harlequin ichthyosis (H00733)
- Autosomal recessive congenital ichthyosis (H00734)

Name of this variant: ABCA12 mutation
KEGG variant 26154v1, Homo sapiens
Type: Loss of function
Gene: ABCA12  glucosylceramide transporter ABCA12 isoform a

## References
- Lefevre C et al. Mutations in the transporter ABCA12 are associated with lamellar ichthyosis type 2. Hum Mol Genet 12:2369-78 (2003) doi:10.1093/hmg/ddg235
- Kelsell DP et al. Mutations in ABCA12 underlie the severe congenital skin disease harlequin ichthyosis. Am J Hum Genet 76:794-803 (2005) doi:10.1086/429844
